Reaction: ATP + Formate + 1-(5'-Phosphoribosyl)-5-amino-4-imidazolecarboxamide <-> ADP + Phosphate + 1-(5'-Phosphoribosyl)-5-formamido-4-imidazolecarboxamide (SABIO-RK)